lhcgr (ZFIN:ZDB-GENE-040806-3)
Organism: Danio rerio
Type: Gene Ontology causal activity model

Annotated activities:
- lhcgr has luteinizing hormone receptor activity [direct assay: PMID 15728794]
- lhcgr acts causally upstream of or within ovulation [mutant phenotype: PMID 25238195]
- lhcgr acts causally upstream of or within female gonad development [genetic interaction: PMID 26452104]
- lhcgr acts causally upstream of or within male gonad development [mutant phenotype: PMID 25993524]
- lhcgr acts causally upstream of or within spermatogenesis [genetic interaction: PMID 26452104]